# succinate:quinone oxidoreductase

Organism: Escherichia coli K-12
Cofactors: 4Fe-4S, FAD, ferroheme b, 2Fe-2S, 3Fe-4S iron-sulfur cluster

## Reactions catalysed
Succinic acid + Ubiquinone-1 => Ubiquinol-1 + Fumaric acid

## Subunits
  succinate:quinone oxidoreductase, FAD binding protein (SdhA, UniProt P0AC41)
succinate dehydrogenase, FeS subunit (sdhB, UniProt P07014)
succinate dehydrogenase (sdhC, UniProt P69054)
succinate dehydrogenase fumarate reductase, membrane anchor subunit (sdhD, UniProt P0AC44)